RHEA:25980: (5S)-albaflavenol + 2 reduced [2Fe-2S]-[ferredoxin] + O2 + 2 H(+) = albaflavenone + 2 oxidized [2Fe-2S]-[ferredoxin] + 2 H2O

Participants:
- (5S)-albaflavenol: CHEBI:51480; formula C15H24O, charge 0; SMILES CC1=C2[C@@H](O)C[C@H](C)[C@]23CC[C@@H](C3)C1(C)C
- O2 [dioxygen]: CHEBI:15379; formula O2, charge 0; SMILES O=O
- 2 x reduced [2Fe-2S]-[ferredoxin]: GENERIC:10001; reactive part [2Fe-2S](1+) (CHEBI:33738)
- 2 x H(+) [hydron]: CHEBI:15378; formula H, charge 1; SMILES [H+]
- albaflavenone: CHEBI:51460; formula C15H22O, charge 0; SMILES CC1=C2C(=O)C[C@H](C)[C@]23CC[C@@H](C3)C1(C)C
- 2 x oxidized [2Fe-2S]-[ferredoxin]: GENERIC:10000; reactive part [2Fe-2S](2+) (CHEBI:33737)
- 2 x H2O [water]: CHEBI:15377; formula H2O, charge 0; SMILES O
Reaction SMILES (left to right): [H][C@]12CC[C@]3(C1)/C(=C(/C)C2(C)C)[C@@H](O)C[C@@H]3C.S1[Fe]S[Fe+]1.S1[Fe]S[Fe+]1.O=O.[H+].[H+]>>[H][C@]12CC[C@]3(C1)/C(=C(/C)C2(C)C)C(=O)C[C@@H]3C.S1[Fe+]S[Fe+]1.S1[Fe+]S[Fe+]1.[H]O[H].[H]O[H]
Status: approved, chemically balanced.
Cross-references: MetaCyc RXN-9352; KEGG R08852
Comment: RHEA:25980 part of RHEA:32439 (case 1).

Enzymes curated in Swiss-Prot (1 proteins, 1 organisms):
- Streptomyces coelicolor (strain ATCC BAA-471 / A3(2) / M145): SCO5223, Bifunctional albaflavenone monooxygenase/terpene synthase (Q9K498; physiological direction left-to-right; experimental; PMID:18234666)

Literature: PMID:18234666
